Hepatitis C virus (HCV)
KEGG network variation map nt06163, Homo sapiens
Category: Disease view; Viral infection

## Members
- EGF-EGFR-RAS-ERK signaling pathway (N00001): EGF -> EGFR -> GRB2 -> SOS -> RAS -> RAF -> MEK -> ERK -> CCND1
- HCV NS5A to RAS-ERK signaling pathway (N00274): NS5A -| GRB2
- HGF-MET-RAS-ERK signaling pathway (N00216): HGF -> MET -> GRB2 -> SOS -> RAS -> RAF -> MEK -> ERK
- HCV Core to ERK signaling pathway (N00518): Core -| YWHA -| RAF -> MEK -> ERK
- HCV Core to ERK signaling pathway (N00519): Core -> MEK
- EGF-EGFR-PI3K signaling pathway (N00033): EGF -> EGFR -> PI3K -> PIP3 -> AKT -| BAD
- HCV NS5A to PI3K signaling pathway (N00272): NS5A -> PI3K
- TLR3-IRF3 signaling pathway (N00149): TLR3 -> TICAM1 -> TRAF3 -> (IKBKE+TBK1) -> IRF3 -> (CREBBP,EP300) => IFNB1
- HCV NS3/4A to TLR3-IRF3 signaling pathway (N00516): (NS3,NS4A) -| TICAM1
- HCV NS3/4A to TLR3-IRF3 signaling pathway (N00517): (NS3,NS4A) -| IRF3
- RIG-I-IRF7/3 signaling pathway (N00469): RNA -> RIGI -> MAVS -> TRAF3 -> (TANK+NAP1+SINTBAD) -> (TBK1+IKBKE) -> (IRF7,IRF3) => (IFNA,IFNB1)
- HCV NS3/4A to RIG-I-like receptor signaling pathway (N00271): (NS3,NS4A) -| MAVS
- Oligoadenylate synthetase (OAS)/RNase L pathway (N00515): OAS -> 2-5A -> RNASEL
- HCV NS5A to oligoadenylate synthetase (OAS)/RNase L pathway (N00273): NS5A -| OAS
- Type I IFN signaling pathway (N00150): (IFNA,IFNB1) -> (IFNAR1+IFNAR2) -> (JAK1,TYK2) -> (STAT1+STAT2+IRF9) => (IRF7,EIF2AK2)
- HCV Core to IFN signaling pathway (N00270): Core -| (STAT1+STAT2+IRF9)
- TNF-NFKB signaling pathway (N00151): TNF -> TNFRSF1A -> (RIPK1+TRADD+TRAF2/5) -> (TAB1/2/3+TAK1) -> IKK -> NFKBIA -> NFKB
- HCV NS5A to TNF-NFKB signaling pathway (N00525): NS5A -| (TRADD+TRAF2)
- HCV core to TNF-NFKB signaling pathway (N00269): Core -> NFKB
- MDM2-p21-Cell cycle G1/S (N00066): CDKN2A -| MDM2 -| TP53 => CDKN1A -| (CCND+CDK4/6) -> RB1 // E2F
- HCV Core to p21-cell cycle G1/S (N00521): Core -| TP53
- HCV NS5A to p21-cell cycle G1/S (N00520): NS5A -| TP53
- HCV NS3 to p21-cell cycle G1/S (N00522): NS3 -| TP53
- HCV Core to p21-cell cycle G1/S (N00523): Core -| CDKN1A
- Extrinsic apoptotic pathway (N00145): TNF -> TNFRSF1A -> (RIPK1+TRADD+TRAF2/5) -> FADD -> CASP8 -> (CASP3,CASP7)
- HCV NS5A to extrinsic apoptotic pathway (N00524): NS5A -| TRADD
- HCV core to extrinsic apoptotic pathway (N00528): Core -> CFLAR -| CASP8
- Crosstalk between extrinsic and intrinsic apoptotic pathways (N00146): (FASLG,TNFSF10) -> (FAS,TNFRSF10B) -> FADD -> (CASP8,CASP10) -> BID -> (BAX,BAK1) -> CYCS == APAF1 -> CASP9 -> (CASP3,CASP7)
- HCV Core to crosstalk between extrinsic and intrinsic apoptotic pathways (N00527): Core -> FAS
- HCV NS3 to crosstalk between extrinsic and intrinsic apoptotic pathways (N00526): NS3 -> CASP8
- HCV core to RXRA/PPARA-mediated transcription (N00529): Core -> (RXRA+PPARA) => (CCND1,CDK4,MYC)
- HCV core to RXRA/LXRA-mediated transcription (N00530): (Core+PSME3) -> (RXRA+NR1H3) => (CCND1,CDK4,MYC)

## Diseases
- Hepatitis C (H00413)
- Hepatocellular carcinoma (H00048)

## Cross-references
- PATH: hsa05160
- GN: T40066
